Pathway figure: Model of lipopolysaccharide (LPS) synthesis and assembly pathways for Gram-negative bacteria and a schematic representing the predicted functional role(s) of PbgA/YejM in phospholipid trafficking, remodeling, and homeostasis
Paper: Salmonella enterica Serovar Typhimurium Uses PbgA/YejM To Regulate Lipopolysaccharide Assembly during Bacteremia. Melina B. Cian, et al. Infect Immun. 2019 Dec 17;88(1):e00758-19. PMC6921655, F1
Text mining of the figure suggests these Homo sapiens genes: IRF6, DHX9, SDHD

Caption: Model of lipopolysaccharide (LPS) synthesis and assembly pathways for Gram-negative bacteria and a schematic representing the predicted functional role(s) of PbgA/YejM in phospholipid trafficking, remodeling, and homeostasis. The left side of the model shows the LPS biogenesis pathway for Salmonella enterica (blue background). Briefly, LPS is synthesized from two precursors, lipid A-core molecules and O antigens, by two pathways. LPS assembly involves the ligation of O antigens to lipid A-core molecules and results in the formation of short, long, and very long LPS modalities for S. Typhimurium. O-antigen synthesis begins at the inner leaflet of the inner membrane (IM) by a sequential transfer of monosaccharides from sugar-nucleotide donor molecules to the undecaprenyl phosphate carrier (Und-PP carrier or C55-PP) lipid to form a Und-PP-linked unit. In S. Typhimurium, the repeating unit is a four-residue branched structure (galactose [Gal], rhamnose [Rha], mannose [Man], abequose [Abe]) synthesized by the glycosyltransferases (GTs) WbaP, WbaN, WbaU, and WbaV, respectively. Lipid A-core biosynthesis begins in the cytoplasm and continues in parallel with O-antigen synthesis upon the IM inner leaflet, evoking nine conserved enzymes of the Raetz pathway. Two 3-deoxy-d-manno-oct-2-ulosonic acid (Kdo) residues are added to serve as acceptors for the sugar groups composing the core oligosaccharide. The flippase MsbA inverts lipid A-core molecules into the periplasmic leaflet of the IM. Next, the O-antigen and lipid A-core structures are joined with WaaL also known as RfaL into one LPS superstructure. The Lpt complex spans the dual bilayers of the envelope and drives unidirectional LPS transport across the periplasm. The right side of the model depicts the predicted PbgA also known as YejM involvement in the phospholipid trafficking pathways necessary for Enterobacteriaceae to catalyze cyclopropane ring formation on phospholipids during stress (yellow background). Cyclopropanated fatty acids (Cfa) are formed by the addition of a methylene group from S-adenosylmethionine (S-AdoMet) across the carbon-carbon double bond of unsaturated fatty acids. This takes place at the cytosolic surface of the IM and is catalyzed by Cfa, which functions as a dimer. For bacteria to remodel unsaturated fatty acids on the phospholipids that exist within the inner leaflet of the OM at the time of stress, they must traffic the molecules back to the IM and somehow invert them into the cytosolic leaflet. Many protein systems involved in these trafficking mechanisms remain undiscovered, but the Mla system is the most well studied example of an intermembrane bacterial phospholipid transport system. VL O-Ag, L O-Ag, and S O-Ag, very long, long, and short O antigens, respectively; LOS, lipooligosaccharide.
